Example models for presenting how to use the new notation
Extended CADLIVE: a novel graphical notation for design of biochemical network maps and computational pathway analysis. Hiroyuki Kurata, et al. Nucleic Acids Res. 2007 Nov;35(20):e134-e134. PMC2175333, F3

Example models for presenting how to use the new notation. (A) Phosphorylation reactions at the domain level. The protein of Pro is expanded into the domains of A and B. 〈1〉 The virtual node indicates the state that Pro is phosphorylated on the B domain. 〈2〉 The virtual node indicates the state that Pro is phosphorylated on the A domain. 〈3〉 The real node of phosphorylated Pro (Pro-P) is produced. The InnerLink arrow (green) shows that the A domain is phosphorylated. 〈4〉 The real node of Pro-P-P is produced. The InnerLink arrow shows both the A and B domains are phosphorylated. 〈5〉 The real node of Pro-P is produced by dephosphorylation of Pro-P-P. The InnerLink arrow indicates the B domain is phosphorylated. (B) A phosphorus exchange reaction (Pro1 + Pro2-P -> Pro1-P + Pro2). 〈1〉 The virtual node indicates the state that Pro1 is phosphorylated. 〈2〉 The real node of Pro2-P is produced. 〈3〉 The InnerLink arrow indicates that the real node is Pro1-P. (C) Synthesis of the protein complex of Pro1:Pro2:Pro3. 〈1〉 The virtual node indicates the state that the B domain of Pro1 is bound to the E domain of Pro2. 〈2〉 The virtual node indicates the state that the D domain of Pro2 is bound to the F domain of Pro3. 〈3〉 The real node of Pro1:Pro2 is produced. The InnerLink arrow indicates that the B domain of Pro1 is bound to the E domain of Pro2. 〈4〉 The real node of Pro1:Pro2:Pro3 is produced. The InnerLinik arrow indicates that the D domain of Pro2 is bound to the F domain of Pro3.
